ppdpfa (ZFIN:ZDB-GENE-030219-204)
Organism: Danio rerio
Type: Gene Ontology causal activity model

Annotated activities:
- ppdpfa acts causally upstream of or within cell population proliferation [PMID 19067490]
- ppdpfa acts causally upstream of or within cell fate specification [PMID 19067490]
- ppdpfa acts causally upstream of or within exocrine pancreas development [PMID 19067490]